Organism: Homo sapiens
Category: Metabolite Pathway / Physiological

## Summary
Gq protein alpha subunit is a family of heterotrimeric G protein alpha subunits. This family is also commonly called the Gq/11 (Gq/G11) family or Gq/11/14/15 family to include closely related family members. G alpha subunits may be referred to as Gq alpha, Gαq, or Gqα. Gq proteins couple to G protein-coupled receptors to activate beta-type phospholipase C (PLC-β) enzymes. PLC-β in turn hydrolyzes phosphatidylinositol 4,5-bisphosphate (PIP2) to diacyl glycerol (DAG) and inositol trisphosphate (IP3). IP3 acts as a second messenger to release stored calcium into the cytoplasm, while DAG acts as a second messenger that activates protein kinase C (PKC). Depending on the Gα subunit involved in the complex, the most well-known G-proteins are qualified as Gi, Gs, or Gq. They signal through different pathways. Gq proteins rely on enzymes of the phospholipase C family (PLC), while Gs and Gi proteins respectively stimulate and inhibit adenylate cyclase (AC) and thus act upon the amount of cytosolic cAMP. Contraction of smooth muscle is initiated by a Ca2+-mediated change in the thick filaments, whereas in striated muscle Ca2+ mediates contraction by changes in the thin filaments. In response to specific stimuli in smooth muscle, the intracellular concentration of Ca2+ increases, and this activator Ca2+ combines with the acidic protein calmodulin. This complex activates MLC kinase to phosphorylate the light chain of myosin (Fig. 1). Cytosolic Ca2+ is increased through Ca2+ release from intracellular stores (sarcoplasmic reticulum) as well as entry from the extracellular space through Ca2+ channels (receptor-operated Ca2+ channels). Agonists (norepinephrine, angiotensin II, endothelin, etc.) binding to serpentine receptors, coupled to a heterotrimeric G protein, stimulate phospholipase C activity. This enzyme is specific for the membrane lipid phosphatidylinositol 4,5-bisphosphate to catalyze the formation of two potent second messengers: inositol trisphosphate (IP3) and diacylglycerol (DG). The binding of IP3 to receptors on the sarcoplasmic reticulum results in the release of Ca2+ into the cytosol. DG, along with Ca2+, activates protein kinase C (PKC), which phosphorylates specific target proteins. There are several isozymes of PKC in smooth muscle, and each has a tissue-specific role (e.g., vascular, uterine, intestinal, etc.). In many cases, PKC has contraction-promoting effects such as phosphorylation of L-type Ca2+ channels or other proteins that regulate cross-bridge cycling. Adrenergic receptors that use Gq protein signalling to contract smooth muscles include the alpha-1 receptors. The alpha-1 receptor agonist actions include Smooth muscle contraction, mydriasis, vasoconstriction in the skin, mucosa and abdominal viscera & sphincter contraction of the GI tract and urinary bladder.

## Proteins
Myosin light chain kinase, smooth muscle (MYLK, Q15746); Myosin light chain 3 (MYL3, P08590); Inositol 1,4,5-trisphosphate receptor type 1 (ITPR1, Q14643); Voltage-dependent L-type calcium channel subunit beta-1 (CACNB1, Q02641); Voltage-dependent L-type calcium channel subunit alpha-1C (CACNA1C, Q13936); Voltage-dependent calcium channel subunit alpha-2/delta-1 (CACNA2D1, P54289); Calmodulin

## Genes in the diagram
PRKCA, GNAS, PLCB1, GNB1, PPP1CB, CALM1, GNGT1

## Compounds and other labels in the diagram
Calcium; diacylglycerol; Epinephrine; Guanosine diphosphate; Guanosine triphosphate; Inositol 1,4,5-trisphosphate; Magnesium; Manganese; Norepinephrine; Phosphatidylinositol 4,5-bisphosphate; Protein

## References
PMID 29126136, PMID 12648290, PMID 3113327, PMID 3417683, PMID 3357795, PMID 2789520, PMID 10198165, PMID 8575746, PMID 9160829, PMID 6385987, PMID 7925473

Pathway: Gq Adrenergic Smooth Muscle Contraction (SMP0126882)